NPAS4: pathway-derived functional interactions
Reactome functional interaction network. Organism: Homo sapiens.

NPAS4 is acted on by [activation] XPO1.
NPAS4 is acted on by [catalysis, same reaction] MAPK1.
NPAS4 is acted on by [expression control] BCL3, REST.
NPAS4 is functionally linked, without direction, to [same complex, shared input] ARNT, ARNT2, BMAL1, MAGED1.
NPAS4 is functionally linked, without direction, to [same reaction] CREBBP.